LSEI_0081 regulon
Oenococcus oeni PSU-1, RegPrecise 3

Biological process: Transport
Regulator family: TetR
Regulator locus tag: OEOE_0758
Regulog: LSEI_0081 - Lactobacillaceae
Regulator type: Transcription factor
Regulation mode: repressor
Size: 2 genes in 2 operons
Method: comparative genomics reconstruction; positions are relative to the first gene's start codon

Regulated operons:
- LSEI_0081. Site: GTAACAAATGTTTC at -141 (score 5). Genes: LSEI_0081 (OEOE_0758): Predicted transcriptional regulator, TetR family.
- LSEI_0080. Sites: GTAACAAATGTATA at -53 (score 3.9); GAAACATTTGTTAC at -34 (score 5). Genes: LSEI_0080 (OEOE_0759): Predicted permease, MSF family.
